Pathway figure: Research on the Efficacy of Ganpu Vine Tea in Inhibiting Uric Acid Production
Paper: Research on the Efficacy of Ganpu Vine Tea in Inhibiting Uric Acid Production. Zhi-Xu Zhang, et al. Metabolites. 2023 Jun;13(6). PMC10301134, F1

Caption: Uric acid synthesis pathway
